Organism: Homo sapiens
Source: HGNC, locational category of intercellular communication
Parent category: transmembrane

Members (7):
LHFPL1, LHFPL2, LHFPL3, LHFPL4, LHFPL5, LHFPL6, LHFPL7

Category: lhfpl